Pathway figure: Emerging Direct Targeting Beta-Catenin Agents
Paper: Emerging Direct Targeting β-Catenin Agents. Marianna Nalli, et al. Molecules. 2022 Nov;27(22):7735. PMC9698307, F1
Candidate Homo sapiens genes, from OCR of the figure and alias matching: LRP5, LRP6, CTNNB1, APC, BCL9
Candidate Mus musculus genes, from OCR of the figure and alias matching: Lrp5, Lrp6, Ctnnb1, Apc, Bcl9

Caption: Sketch of the canonical Wnt/β-catenin signaling pathway without a Wnt ligand (left panel) and upon binding with a Wnt ligand (right panel). Molecules being evaluated in clinical studies: Wnt ligand mimetics, inhibitors of Frizzled, Dvl, Tankyrase, TCF/coactivators interactions or Axyn stabilizers.
